Organism: Rattus norvegicus
Source: CORUM
Cell line: hippocampal neurons
Purification: anti bait coimmunoprecipitation
Reference: PMID 24418105

Subunits (2):
- Cacng2 (calcium voltage-gated channel auxiliary subunit gamma 2): Voltage-dependent calcium channel gamma-2 subunit
- Dlg4 (discs large MAGUK scaffold protein 4): Disks large homolog 4

Complex: Dlg4-Cacng2 complex
Transmembrane alpha-amino-3-hydroxy-5-methyl-4-isoxazole propionate (AMPA) receptor regulatory proteins (TARPs) are auxiliary subunits that regulate AMPA receptor trafficking to the plasma membrane and localization to postsynaptic sites. The classical TARP family consists of four members: stargazin/gamma-2, gamma-3, gamma-4 and gamma-8.
Synonyms: Psd95-TARP gamma-2 complex
Functions: receptor activity; transmembrane transport; calcium channel activity
